Organism: Arabidopsis thaliana
Source: ATRM (Arabidopsis Transcriptional Regulatory Map)

Repressed targets (4):
- LHY (AT1G01060), Homeodomain-like superfamily protein: PMID 17587236
- FT (AT1G65480), PEBP (phosphatidylethanolamine-binding protein) family protein: PMID 17587236
- CCA1 (AT2G46830), circadian clock associated 1: PMID 17587236
- CO (AT5G15840), B-box type zinc finger protein with CCT domain-containing protein: PMID 17587236

Regulon: RVE2 regulon
Regulator gene: AT5G37260, Homeodomain-like superfamily protein
